Pathway figure: Innate immunity, cytokine storm, and inflammatory cell death in COVID-19
Paper: Innate immunity, cytokine storm, and inflammatory cell death in COVID-19. Rajendra Karki, et al. J Transl Med. 2022;20:542. PMC9682745, F3
Possible Homo sapiens genes, matched automatically to the figure's text: TNF, STAT1, IRF1, ZBP1, RIPK1
Possible Mus musculus genes, matched automatically to the figure's text: Tnf, Stat1, Irf1, Jak1, Zbp1, Ripk1

Caption: Cytokine storm: Molecular mechanism and potential therapeutics in COVID-19. Lung infection by SARS-CoV-2 leads to production of several pro-inflammatory cytokines by innate immune cells. The combination of tumor necrosis factor (TNF) and interferon (IFN)-γ activates PANoptosis leading to a cytokine storm loop, which further potentiates cytokine release and perpetuates PANoptosis. This positive feedback loop can result in systemic inflammation, multiorgan failure, and lethality. Synergism of TNF and IFN-γ activates signal transducer and activator of transcription 1 (STAT1) signaling and induces expression of IFN regulatory factor 1 (IRF1), which regulates inducible nitric oxide synthase (iNOS) for nitric oxide (NO) production. This pathway leads to the induction of PANoptosis, which is regulated through a multiprotein complex called the PANoptosome. Based on the molecular mechanisms engaged by TNF and IFN-γ for the activation of PANoptosis, several drugs can potentially be repurposed for COVID-19 treatment
